SynGO synapse annotation of Pfn2
GO-CAM causal activity model. Organism: Mus musculus.
Rationale: Fig1C: quantitative immuno-EM for endogenous Profilin2. The pfn2 KO mouse was used as control. Quantification shows that profilin 2 is predominantly localised to the postsynaptic spine, with also significant labelling in presynaptic boutons and dendritic spines compared to background labelling in the pfn2 null mice.. Experimental description: Figure 1 Expression and localization of profilin1 and profilin2 in mouse brain.

Annotated activities:
1. activity of Pfn2 [PMID 17541406]
   occurs in: presynapse (part of Schaffer collateral - CA1 synapse) [PMID 17541406]

Gene products: Pfn2